Candidate Homo sapiens genes, from OCR of the figure and alias matching: POMC, STAT3, BDNF, HES1, SHH, NKX2-1, SIX3, RAX, NPY, SOX2, CNTF

Caption: Development of POMC neurons. (a) Overview of the factors that regulate embryonic POMC development and postnatal maturation of POMC circuitry. Notch signaling, Shh, Nkx2-1, Six3, Rax and Sox2 regulate POMC neurogenesis during embryonic development. Some POMC-positive progenitors become NPY and Kisspeptin neurons. At birth, POMC neuronal projections are immature. Leptin, autophagy, and BDNF regulate POMC axon growth. In the adult stage, leptin, glucose, glucocorticoid, and HFD modulate synaptic input organization onto the POMC neurons (red, excitatory synapses; blue, inhibitory synapses; green, astrocytes). POMC neurogenesis also occurs in adulthood, and it is shown to be induced by the injections of the hNSCs and iPSCs. CNTF and HF diet affect adult POMC neurogenesis. (b) Outline of the Notch signaling pathway regulating POMC neurogenesis. The progenitor cell, via the formation of the Notch/DLL1 complex with a neighboring cell, inhibits its own differentiation to a POMC neuron (lateral inhibition) by activating the transcriptional repressor Hes1, which is induced by NICD/Rbpjk binding. Once the Notch/DLL1 is removed, Mash1 and Ngn2/3 can initiate the differentiation of the cell into a POMC neuron. Abbreviations: BDNF, brain-derived neurotrophic factor; CNTF, ciliary neurotrophic factor; E, embryonic day; HFD, high-fat diet; hNSC, hypothalamic neural stem cell; HVZ, hypothalamic ventricular zone; iPSC, inducible pluripotent stem cell; Ngn 2/3, neurogenin 2/3; NICD, intracellular domain of Notch; NPY, neuropeptide Y; NSC, neural stem cell; POMC, pro-opiomelanocortin.
Paper: POMC Neurons: From Birth to Death. Chitoku Toda, et al. Annu Rev Physiol. ;79:209-236. PMC5669621, F1
Pathway figure: Development of POMC neurons
